Phenylpropanolamine
Oryctolagus cuniculus, Comparative Toxicogenomics Database, MeSH D010665

Effects on cell and tissue processes:
- Phenylpropanolamine results in increased regulation of blood pressure, in Blood Vessels (PMID 10961466)
